Automatic matches of the figure's words to Homo sapiens gene names (unchecked): BCL2, BAX, BAK1, BID

Caption: Apoptosis is executed in cells by two main pathways, the mitochondrial (intrinsic) and death receptor (extrinsic) pathways. The mitochondrial pathway is regulated by the Bcl-2 family proteins. Under apoptotic stress, the pro-apoptotic BH3-only proteins act by inhibiting anti-apoptotic Bcl-2 proteins, thereby releasing the effector pro-apoptotic Bax and Bak proteins from anti-apoptotic protein inhibition, and/or by directly activating Bax and Bak. Activated Bax and Bak then undergo conformational changes, which leads to their oligomerization and the subsequent mitochondrial outer membrane permeabilization (MOMP), followed by the release of apoptogenic factors such as cytochrome c to the cytosol. Cytochrome c then binds to Aapf1 and promotes generation of the caspase-activating platform apoptosome. This leads to caspas-9 activation and the subsequent activation of the executer caspase-3/7, leading to apoptotic death. In the death receptor pathway, following ligand binding to cell membrane death receptors, the death-inducing signaling complex (DISC) is formed and caspase-8 is activated. Activated caspas-8 can promote cell death by directly activating caspase-3/7 or cleaving the pro-apoptotic BH3-only protein Bid. The product of this cleavage, tBid, then converges to the mitochondrial pathway by activating Bax/Bak.
Paper: The nuclear envelope: target and mediator of the apoptotic process. Liora Lindenboim, et al. Cell Death Discov. 2020;6:29. PMC7184752, F1
Pathway figure: Nuclear envelope: target and mediator of the apoptotic process
